Organism: Xanthomonas campestris pv. campestris (strain 8004)

Sub-pathway: NAD(+) from deamido-NAD(+) (L-Gln route)
Step 1 of 1: Glutamine-dependent NAD(+) synthetase, gene nadE (XC_1067), UniProt A0A0H2X6L3, EC 6.3.5.1
  deamido-NAD(+) + L-glutamine + ATP + H2O = L-glutamate + AMP + diphosphate + NAD(+) + H(+) [RHEA:24384]
  Function: Catalyzes the ATP-dependent amidation of deamido-NAD to form NAD. Uses L-glutamine as a nitrogen source.
  Evidence for the pathway: by sequence model

Sub-pathway: nicotinamide D-ribonucleotide from 5-phospho-alpha-D-ribose 1-diphosphate and nicotinamide
Step 1 of 1: Nicotinamide phosphoribosyltransferase, gene XC_0719, UniProt A0A0H2X5R2, EC 2.4.2.12
  5-phospho-alpha-D-ribose 1-diphosphate + nicotinamide + H(+) => beta-nicotinamide D-ribonucleotide + diphosphate [RHEA:16149] PMID:38429435
  Regulation: ATP-dependent autophosphorylation plays a vital role in nicotinamide binding and enzyme activation (PubMed:38429435). Activity is inhibited by FK866 (PubMed:38429435).
  Function: Catalyzes the condensation of nicotinamide with 5-phosphoribosyl-1-pyrophosphate to yield nicotinamide mononucleotide, an intermediate in the biosynthesis of NAD (PubMed:38429435). Plays an important role in the biosynthesis of NAD via the nicotinamide (NAM) salvage pathway (PubMed:38429435). Is also capable of hydrolyzing ATP and shows ATP-dependent autophosphorylation activity (PubMed:38429435).
  Evidence for the pathway: experimental (PMID:38429435)

Sub-pathway: nicotinate D-ribonucleotide from nicotinate
Step 1 of 1: Nicotinate phosphoribosyltransferase, gene pncB (XC_3552), UniProt Q4UQS8, EC 6.3.4.21
  5-phospho-alpha-D-ribose 1-diphosphate + nicotinate + ATP + H2O = nicotinate beta-D-ribonucleotide + ADP + phosphate + diphosphate [RHEA:36163]
  Evidence for the pathway: by sequence model

Sub-pathway: quinolinate from L-kynurenine
Step 1 of 3: Kynurenine 3-monooxygenase, gene kmo (XC_2682), UniProt Q4UT92, EC 1.14.13.9
  L-kynurenine + NADPH + O2 + H(+) = 3-hydroxy-L-kynurenine + NADP(+) + H2O [RHEA:20545]
  Cofactors: FAD
  Evidence for the pathway: by sequence model
Step 2 of 3: Kynureninase, gene kynU (XC_2681), UniProt Q4UT93, EC 3.7.1.3
  L-kynurenine + H2O = anthranilate + L-alanine + H(+) [RHEA:16813]
  3-hydroxy-L-kynurenine + H2O = 3-hydroxyanthranilate + L-alanine + H(+) [RHEA:25143]
  Cofactors: pyridoxal 5'-phosphate
  Evidence for the pathway: by sequence model
Step 3 of 3: 3-hydroxyanthranilate 3,4-dioxygenase, gene nbaC (XC_2679), UniProt Q4UT95, EC 1.13.11.6
  3-hydroxyanthranilate + O2 = (2Z,4Z)-2-amino-3-carboxymuconate 6-semialdehyde [RHEA:17953]
  Cofactors: Fe(2+)
  Function: Catalyzes the oxidative ring opening of 3-hydroxyanthranilate to 2-amino-3-carboxymuconate semialdehyde, which spontaneously cyclizes to quinolinate.
  Evidence for the pathway: by sequence model

Pathway: NAD(+) biosynthesis (cofactor biosynthesis) in Xanthomonas campestris pv. campestris (strain 8004).
